Dysregulated Glucuronidation of Bilirubin Exacerbates Liver Inflammation and Fibrosis in Schistosomiasis Japonica through the NFKB Signaling Pathway
Dysregulated Glucuronidation of Bilirubin Exacerbates Liver Inflammation and Fibrosis in Schistosomiasis Japonica through the NF-κB Signaling Pathway. Qingkai Xue, et al. Pathogens. 2024 Apr;13(4). PMC11054532, F5

Dysregulated glucuronidation of bilirubin exacerbates liver inflammation and fibrosis in schistosomiasis japonica through the NF-κB signaling pathway

Possible Homo sapiens genes, matched automatically to the figure's text: RELA, SYT1, GORASP1, WNK1, UGT1A1, UGT1A10, UGT1A8, UGT1A7, UGT1A6, UGT1A4, SEA, MST1R, SLC25A1, NFKB1, RELB, REL, NFKB2
